TCN2 (Homo sapiens): relations recorded in Comparative Toxicogenomics Database
Pathway Commons computed the links between genes from records about chemicals. Many just mean that two genes share a chemical or a treatment in the cited papers.

TCN2 catalyses a step that follows the step catalysed by ABCC1 [PMID 15753437, 27297967]; ABCC2 [PMID 15753437, 15864128]; ABCC4 [PMID 15753437, 21483698]; ABCG2 [PMID 15753437, 17032904, 18829547, 19232821, 21971989]; SLC19A1 [PMID 15753437, 25078587]; SLC22A6 [PMID 15753437, 16098483, 27377006, 28890383]; SLC22A7 [PMID 12065749, 15753437, 15901346]; SLC22A8 [PMID 15753437, 16098483, 27377006, 28890383, 35019195]; SLC46A1 [PMID 15753437, 21879757]; SLCO1A2 [PMID 15753437, 16702441].
TCN2 controls consumption of methotrexate [PMID 15753437].
TCN2 has its expression controlled by IFNA1 [PMID 20370541]; IFNA13 [PMID 20370541]; TGFB1 [PMID 30165855].
TCN2 has its state changed by FUT2 [PMID 14632784, 18776911].
TCN2 is affected by 17beta-estradiol [PMID 30165855]; Aflatoxin B2 alpha [PMID 30157460]; CGP 52608 [PMID 28238834]; Lactic Acid [PMID 30851411]; acrylamide [PMID 32763439]; aflatoxin B1 [PMID 30157460]; all-trans-retinoic acid [PMID 33167477]; beauvericin [PMID 32407736]; benzo[a]pyrene [PMID 27901495]; bisphenol A [PMID 29275510, 30248606, 34585602, 37581432]; butanal [PMID 26079696]; cisplatin [PMID 27392435]; cyanocob(III)alamin; dexamethasone [PMID 12732289]; doxorubicin [PMID 29803840]; enniatin [PMID 32407736]; fluoxetine [PMID 37386098]; silicon dioxide [PMID 25895662]; sodium arsenite [PMID 29301061, 29361514]; theophylline [PMID 16083514]; valproic acid [PMID 29154799]; zidovudine [PMID 20370541].
TCN2 is in a complex with RORA.